Pathway: L-serine biosynthesis
Organism: Salmonella choleraesuis (strain SC-B67)

Class: Amino-acid biosynthesis

Sub-pathway: L-serine from 3-phospho-D-glycerate
Step 2 of 3: Phosphoserine aminotransferase, gene serC (SCH_0931), UniProt Q57R24, EC 2.6.1.52
  O-phospho-L-serine + 2-oxoglutarate = 3-phosphooxypyruvate + L-glutamate [RHEA:14329]
  4-(phosphooxy)-L-threonine + 2-oxoglutarate = (R)-3-hydroxy-2-oxo-4-phosphooxybutanoate + L-glutamate [RHEA:16573]
  Cofactors: pyridoxal 5'-phosphate
  Location: Cytoplasm
  Evidence for the pathway: by sequence model
